A human disease entry

## Genes
- TBXT (T-box transcription factor T)

This disease is Sacral agenesis with vertebral anomalies.
KEGG disease H02324
Category: Congenital malformation

Sacral agenesis with vertebral anomalies is a novel syndrome consisting of sacral agenesis, abnormal ossification of the vertebral bodies and a persistent notochordal canal. It has been reported that mutations in the T (brachyury) gene cause this disease.

## Classification
- Human diseases in ICD-11 classification > 20 Developmental anomalies > Multiple developmental anomalies or syndromes > LD2F  Syndromes with multiple structural anomalies, without predominant body system involvement

## Cross-references
- ICD-11: LD2F.1Y
- MeSH: C537221
- OMIM: 615709

## References
- Postma AV et al. Mutations in the T (brachyury) gene cause a novel syndrome consisting of sacral agenesis, abnormal ossification of the vertebral bodies and a persistent notochordal canal. J Med Genet 51:90-7 (2014) doi:10.1136/jmedgenet-2013-102001
- Giampietro PF et al. Heterozygous mutations in the T (brachyury) gene. J Med Genet 51:354 (2014) doi:10.1136/jmedgenet-2014-102308
